Nitrate reduction (assimilation) in Shewanella oneidensis (strain ATCC 700550 / JCM 31522 / CIP 106686 / LMG 19005 / NCIMB 14063 / MR-1)

Class: Nitrogen metabolism

Member: Cytochrome c-552, gene nrfA (SO_3980), UniProt Q8EAC7, EC 1.7.2.2
  6 Fe(III)-[cytochrome c] + NH4(+) + 2 H2O = 6 Fe(II)-[cytochrome c] + nitrite + 8 H(+) [RHEA:13089] PMID:22382353
  Cofactors: Ca(2+), heme c
  Location: Periplasm
  Evidence for the pathway: curator inference (PMID:22382353)
